Organism: Escherichia coli K-12 MG1655
Source: RegulonDB 14.5 (part 2 of 3)
Regulator type: transcription factor
Targets: 245 genes (155 activated, 83 repressed, 6 both)
Site symmetry: inverted-repeat
Sequences: binding site in capitals, flanks in lower case

Regulated transcription units and genes:
- rnpB (promoter rnpBp): rnpB, RNase P catalytic RNA component
    activator, site cgacactggcGATTGGAATGCGCAAcgcggggtga at -50.0 from the transcription start; strong evidence (a person inferred or reviewed a computer inference of sequence function based on similarity to a consensus sequence.; binding of purified proteins; gene expression analysis). PMID 15879709
    activator, site aggtacgttgGACGAAGCATTCCGCggggcttatg at -118.0 from the transcription start; strong evidence (a person inferred or reviewed a computer inference of sequence function based on similarity to a consensus sequence.; binding of purified proteins; gene expression analysis). PMID 15879709
    activator, site catggcattgATGCGGTCTTCAGCGtattgaccag at -156.0 from the transcription start; strong evidence (a person inferred or reviewed a computer inference of sequence function based on similarity to a consensus sequence.; binding of purified proteins; gene expression analysis). PMID 15879709
    repressor, site gcgcgccgaaGCTGACCAGACAGTCgccgcttcgt at 11.0 from the transcription start; strong evidence (a person inferred or reviewed a computer inference of sequence function based on similarity to a consensus sequence.; binding of purified proteins; gene expression analysis). PMID 15879709
- hupB (promoter hupBp2, sigma70): hupB, DNA-binding protein HU-β
    repressor, site gcgcattgagGAAGTTCTGACTCTGgcgctgcaaa at -208.0 from the transcription start; strong evidence (binding of purified proteins; gene expression analysis). PMID 8913296
    repressor, site tggcgctgcaAAATGAACCGTCTGGtatgcaggtt at -185.0 from the transcription start; strong evidence (binding of purified proteins; gene expression analysis). PMID 8913296
    repressor, site gttgtgactgCAAAATAGTGACCTCgcgcaaaatg at -152.5 from the transcription start; strong evidence (binding of purified proteins; gene expression analysis). PMID 8913296
    repressor, site ataaatctcaATTGATCGACAAGATtgctgcaggg at 78.0 from the transcription start; strong evidence (binding of purified proteins; gene expression analysis). PMID 8913296
- hupB (promoter hupBp3, sigma70): hupB, DNA-binding protein HU-β
    repressor, site gcgcattgagGAAGTTCTGACTCTGgcgctgcaaa at -145.0 from the transcription start; strong evidence (binding of purified proteins; gene expression analysis). PMID 8913296
    repressor, site tggcgctgcaAAATGAACCGTCTGGtatgcaggtt at -122.0 from the transcription start; strong evidence (binding of purified proteins; gene expression analysis). PMID 8913296
    repressor, site gttgtgactgCAAAATAGTGACCTCgcgcaaaatg at -89.5 from the transcription start; strong evidence (binding of purified proteins; gene expression analysis). PMID 8913296
    repressor, site ataaatctcaATTGATCGACAAGATtgctgcaggg at 141.0 from the transcription start; strong evidence (binding of purified proteins; gene expression analysis). PMID 8913296
- hupA (promoter hupAp): hupA, DNA-binding protein HU-α
    activator, site aggctggtcgCGAAATGAGCGATGAagagcttaaa at -255.0 from the transcription start; strong evidence (binding of purified proteins; gene expression analysis; chip-seq evidence used in manual assertion). PMID 8913296, 21097887
    activator, site gaaaacccagCTGTAGAGCAAGAATgggacattca at -219.5 from the transcription start; strong evidence (binding of purified proteins; gene expression analysis; chip-seq evidence used in manual assertion). PMID 8913296, 21097887
    activator, site ttttagctgaGTGCGAAGAACGCGAtatcgagctg at -167.5 from the transcription start; strong evidence (binding of purified proteins; gene expression analysis; chip-seq evidence used in manual assertion). PMID 8913296, 21097887
    activator, site agcaatattgGTATAATTTTTCAGCaataagacca at -93.5 from the transcription start; strong evidence (binding of purified proteins; gene expression analysis; chip-seq evidence used in manual assertion). PMID 8913296, 21097887
- xylFGHR (promoter xylFp): xylF, xylose ABC transporter periplasmic binding protein; xylG, xylose ABC transporter ATP binding subunit; xylH, xylose ABC transporter membrane subunit; xylR, DNA-binding transcriptional dual regulator XylR
    repressor, site gtttatcgcgGTGATTGTTACTTATTAAAactgtcctct at 22.0 from the transcription start; weak evidence (automated inference based on similarity to consensus sequences; gene expression analysis). PMID 17768236, 7860604
    repressor, site aagtaagatcTCGGTCATAAATCAAGAAAtaaaccaaaa at -82.0 from the transcription start; weak evidence (automated inference based on similarity to consensus sequences; gene expression analysis). PMID 17768236
    repressor, site atctcggtcaTAAATCAAGAAATAAACCAaaaatcgtaa at -75.0 from the transcription start; weak evidence (automated inference based on similarity to consensus sequences; gene expression analysis). PMID 17768236
- rrsB-gltT-rrlB-rrfB (promoter rrsBp1, sigma70): rrsB, 16S ribosomal RNA; gltT, tRNA-Glu(UUC); rrlB, 23S ribosomal RNA; rrfB, 5S ribosomal RNA
    activator, site gccaggagctGAACAATTATTGCCCgttttacagc at -143.0 from the transcription start; strong evidence (binding of purified proteins; electrophoretic mobility shift assay with purified protein evidence; gene expression analysis; chip-seq evidence used in manual assertion). PMID 10715005, 37152896, 7500958, 8648646, 9515922, 9632265, 21097887, 11591675, 2209559
    activator, site gcttcgaaacGCTCGAAAAACTGGCagttttaggc at -102.0 from the transcription start; strong evidence (binding of purified proteins; electrophoretic mobility shift assay with purified protein evidence; gene expression analysis; chip-seq evidence used in manual assertion). PMID 10715005, 37152896, 7500958, 8648646, 9515922, 9632265, 21097887, 11591675, 2209559
    activator, site aggctgatttGGTTGAATGTTGCGCggtcagaaaa at -71.0 from the transcription start; strong evidence (binding of purified proteins; electrophoretic mobility shift assay with purified protein evidence; gene expression analysis; chip-seq evidence used in manual assertion). PMID 10715005, 37152896, 7500958, 8648646, 9515922, 9632265, 21097887, 11591675, 2209559
- topA (promoter topAp1, sigma32): topA, DNA topoisomerase I
    activator, site catggcttgcAGACAAATATACCACgctggtggca at -256.0 from the transcription start; confirmed evidence (a person inferred or reviewed a computer inference of sequence function based on similarity to a consensus sequence.; binding of purified proteins; gene expression analysis; chip-seq evidence used in manual assertion). PMID 17233826, 21097887
    activator, site ctggtggcaaGAGCGCCTTACTGGCaactttggat at -230.0 from the transcription start; confirmed evidence (a person inferred or reviewed a computer inference of sequence function based on similarity to a consensus sequence.; binding of purified proteins; gene expression analysis; chip-seq evidence used in manual assertion). PMID 17233826, 21097887
    activator, site ggattttgcaTGCTAATAAAGTTGCgtatcggatt at -199.0 from the transcription start; confirmed evidence (a person inferred or reviewed a computer inference of sequence function based on similarity to a consensus sequence.; binding of purified proteins; gene expression analysis; chip-seq evidence used in manual assertion). PMID 17233826, 21097887
    activator, site ttgcgtatcgGATTTTATCAGGTACagtgtgacgc at -178.0 from the transcription start; confirmed evidence (a person inferred or reviewed a computer inference of sequence function based on similarity to a consensus sequence.; binding of purified proteins; gene expression analysis; chip-seq evidence used in manual assertion). PMID 17233826, 21097887
    activator, site gtacagtgtgACGCTTTCGTCAATCtggcaataga at -157.0 from the transcription start; strong evidence (binding of purified proteins; gene expression analysis; chip-seq evidence used in manual assertion). PMID 17233826, 21097887
    activator, site caatagatttGCTTGACATTCGACCaaaattccgt at -129.0 from the transcription start; confirmed evidence (automated inference based on similarity to consensus sequences; binding of purified proteins; gene expression analysis; chip-seq evidence used in manual assertion). PMID 10760142, 17233826, 21097887
    activator, site cgtgctatagCGCCTGTAGGCCAAGacctgttaac at -94.0 from the transcription start; confirmed evidence (automated inference based on similarity to consensus sequences; binding of purified proteins; gene expression analysis; chip-seq evidence used in manual assertion). PMID 10760142, 17233826, 21097887
    activator, site aactcagtcaCCTGAATTTTCGTGAacagagtcac at -62.0 from the transcription start; strong evidence (automated inference based on similarity to consensus sequences; binding of purified proteins; gene expression analysis). PMID 10760142, 17233826
    repressor, site gttgccagtgGAAGGTTTATCAACGtgcgacgcat at 20.0 from the transcription start; strong evidence (a person inferred or reviewed a computer inference of sequence function based on similarity to a consensus sequence.; binding of purified proteins; gene expression analysis). PMID 17233826
    repressor, site cgcagagagcGAGTCCATATCGGTAactcgttgcc at -10.0 from the transcription start; strong evidence (a person inferred or reviewed a computer inference of sequence function based on similarity to a consensus sequence.; binding of purified proteins; gene expression analysis). PMID 17233826
    repressor, site cacgacaaggGGTTGATATCCGCAGagagcgagtc at -30.0 from the transcription start; strong evidence (a person inferred or reviewed a computer inference of sequence function based on similarity to a consensus sequence.; binding of purified proteins; gene expression analysis). PMID 17233826
- nuoABCEFGHIJKLMN (promoter nuoAp1): nuoA, NADH:quinone oxidoreductase subunit A; nuoB, NADH:quinone oxidoreductase subunit B; nuoC, NADH:quinone oxidoreductase subunit CD; nuoE, NADH:quinone oxidoreductase subunit E; nuoF, NADH:quinone oxidoreductase subunit F; nuoG, NADH:quinone oxidoreductase subunit G; nuoH, NADH:quinone oxidoreductase subunit H; nuoI, NADH:quinone oxidoreductase subunit I; nuoJ, NADH:quinone oxidoreductase subunit J; nuoK, NADH:quinone oxidoreductase subunit K; nuoL, NADH:quinone oxidoreductase subunit L; nuoM, NADH:quinone oxidoreductase subunit M; nuoN, NADH:quinone oxidoreductase subunit N
    activator, site tacaaaactgTTCATTTTTCAACCAccagagattc at -235.5 from the transcription start; strong evidence (binding of purified proteins; a person inferred or reviewed a computer inference of sequence function based on similarity to a consensus sequence.; gene expression analysis; high-throughput dna affinity purification (dap) sequencing). PMID 15368583, 10628873, 34824476
    activator, site gtcccgaacgCACAAATAATCGCCTgaaaaaaatc at -198.5 from the transcription start; strong evidence (binding of purified proteins; a person inferred or reviewed a computer inference of sequence function based on similarity to a consensus sequence.; gene expression analysis; high-throughput dna affinity purification (dap) sequencing). PMID 15368583, 10628873, 34824476
    activator, site acgtaaatttGTTGCTGCGTTTTTGttatggaatg at -138.5 from the transcription start; strong evidence (binding of purified proteins; a person inferred or reviewed a computer inference of sequence function based on similarity to a consensus sequence.; gene expression analysis). PMID 15368583, 10628873
- metY-yhbC-nusA-infB-rbfA-truB-rpsO-pnp (promoter metYp1, sigma70): metY, tRNA-initiator Met(CAU); rimP, ribosome maturation factor RimP; nusA, transcription termination/antitermination protein NusA; infB, translation initiation factor IF-2|translation initiation factor IF-2β|translation initiation factor IF-2β'; rbfA, 30S ribosome binding factor; truB, tRNA pseudouridine55 synthase; rpsO, 30S ribosomal subunit protein S15; pnp, polynucleotide phosphorylase
    activator, site actataatgcCTGCAGATTTTACGTcccgtctcgg at -75.0 from the transcription start; weak evidence (inferred by a human based on computational evidence; binding of cellular extracts; chip-seq evidence used in manual assertion). PMID 2207159, 21097887
- trmA (promoter trmAp, sigma32): trmA, tRNA m5U54 methyltransferase
    activator, site gtagctcacaAATAGGAATTCATCAagatctggac at -47.0 from the transcription start; weak evidence (a person inferred or reviewed a computer inference of sequence function based on similarity to a consensus sequence.; chip-seq evidence used in manual assertion). PMID 1999392, 21097887
- osmE (promoter osmEp, sigma70): osmE, osmotically-inducible lipoprotein OsmE
    repressor, site ttcgttcacgGGCTTGAAAAAGCGCccaatgtatt at -31.0 from the transcription start; strong evidence (binding of purified proteins). PMID 12395194
    repressor, site ataaacaagaGGACGGAATATGAACaagaatatgg at 26.0 from the transcription start; strong evidence (binding of purified proteins). PMID 12395194
    repressor, site gcgggctgaaTGGTGGTTAAAACGTcatacaggaa at -86.0 from the transcription start; strong evidence (binding of purified proteins). PMID 12395194
- pheU (promoter pheUp, sigma70): pheU, tRNA-Phe(GAA)
    activator, site agaagcgattTGCCGCAATCTTAAGcagttgaatc at -74.0 from the transcription start; weak evidence (inferred by a human based on computational evidence; chip-seq evidence used in manual assertion). PMID 21097887, 2207159
- leuQPV (promoter leuQp, sigma70): leuQ, tRNA-Leu(CAG); leuP, tRNA-Leu(CAG); leuV, tRNA-Leu(CAG)
    activator, site gtttcctgatGGACATTTTTCCAGCaattacacct at -73.0 from the transcription start; strong evidence (a person inferred or reviewed a computer inference of sequence function based on similarity to a consensus sequence.; binding of cellular extracts; inferred by a human based on computational evidence; gene expression analysis; chip-seq evidence used in manual assertion). PMID 10368169, 21097887, 2207159
- metT-leuW-glnUW-metU-glnVX (promoter metTp, sigma70): metT, tRNA-Met(CAU); leuW, tRNA-Leu(UAG); glnU, tRNA-Gln(UUG); glnW, tRNA-Gln(UUG); metU, tRNA-Met(CAU); glnV, tRNA-Gln(CUG); glnX, tRNA-Gln(CUG)
    activator, site cctaaccaaaCAGTCACTTTCGAGCaattttcctt at -67.0 from the transcription start; weak evidence (inferred by a human based on computational evidence; chip-seq evidence used in manual assertion). PMID 21097887
- serT (promoter serTp, sigma70): serT, tRNA-Ser(UGA)
    activator, site atgcacttttGGCTGTTTTTCAGGCaaacaaacaa at -60.0 from the transcription start; weak evidence (inferred by a human based on computational evidence; chip-seq evidence used in manual assertion). PMID 21097887, 2207159
- serX (promoter serXp, sigma70): serX, tRNA-Ser(GGA)
    activator, site aaccacacatTGATTGAAGTTTGAAtaaacgcgcg at -75.0 from the transcription start; weak evidence (binding of cellular extracts; chip-seq evidence used in manual assertion). PMID 21097887
- proP (promoter proPp2, sigma38): proP, osmolyte:H+ symporter ProP
    activator, site tggtttgattGTACATTCCTTAACCggagggtgta at -41.0 from the transcription start; confirmed evidence (a person inferred or reviewed a computer inference of sequence function based on similarity to a consensus sequence.; binding of purified proteins; site mutation; chip-seq evidence used in manual assertion). PMID 7545153, 21097887
    activator, site agggtaaaaaGGTCATTAACTGCCCaattcaggcg at -81.0 from the transcription start; confirmed evidence (a person inferred or reviewed a computer inference of sequence function based on similarity to a consensus sequence.; binding of purified proteins; site mutation; chip-seq evidence used in manual assertion). PMID 7545153, 21097887
- alaWX (promoter alaWp, sigma70): alaW, tRNA-Ala(GGC); alaX, tRNA-Ala(GGC)
    activator, site attgttcattTGCCTGATTTTTCAGcgattgaaac at -76.0 from the transcription start; weak evidence (binding of cellular extracts; chip-seq evidence used in manual assertion). PMID 21097887
- glyU (promoter glyUp, sigma70): glyU, tRNA-Gly(CCC)
    activator, site gccaaaatgcTGATGGCGAATTAATcagcagtcag at -67.0 from the transcription start; weak evidence (binding of cellular extracts; chip-seq evidence used in manual assertion). PMID 21097887
- aspV (promoter aspVp, sigma70): aspV, tRNA-Asp(GUC)
    activator, site aatagcgactTGGGCGATTTTTGCAgcaaacgatt at -76.0 from the transcription start; weak evidence (binding of cellular extracts; chip-seq evidence used in manual assertion). PMID 21097887
- thrW (promoter thrWp, sigma70): thrW, tRNA-Thr(CGU)
    activator, site taaaaccgggTGATGCAAAAGTAGCcatttgattc at -66.0 from the transcription start; weak evidence (binding of cellular extracts; chip-seq evidence used in manual assertion). PMID 21097887
- argU (promoter argUp, sigma70): argU, tRNA-Arg(UCU)
    activator, site cagacgcggtCGTTCACTTGTTCAGcaaccagatc at -65.0 from the transcription start; weak evidence (inferred by a human based on computational evidence; chip-seq evidence used in manual assertion). PMID 21097887
- argX-hisR-leuT-proM (promoter argXp, sigma70): argX, tRNA-Arg(CCG); hisR, tRNA-His(GUG); leuT, tRNA-Leu(CAG); proM, tRNA-Pro(UGG)
    activator, site agcagcaaaaCGCACAAACCGTAACcaaacgcgca at -75.0 from the transcription start; weak evidence (binding of cellular extracts; chip-seq evidence used in manual assertion). PMID 21097887
- crp (promoter crpp1, sigma70): crp, DNA-binding transcriptional dual regulator CRP
    repressor, site tcctgacagaGTACGCGTACTAACCaaatcgcgca at -92.0 from the transcription start; confirmed evidence (a person inferred or reviewed a computer inference of sequence function based on similarity to a consensus sequence.; binding of purified proteins; gene expression analysis; chip-seq evidence used in manual assertion). PMID 9582281, 21097887
    repressor, site taccgtgcagTACAGTTGATAGCCCcttcccaggt at 69.0 from the transcription start; confirmed evidence (a person inferred or reviewed a computer inference of sequence function based on similarity to a consensus sequence.; binding of purified proteins; gene expression analysis; chip-seq evidence used in manual assertion). PMID 9582281, 21097887
    repressor, site gtatgcaaagGACGTCACATTACCGtgcagtacag at 49.0 from the transcription start; confirmed evidence (a person inferred or reviewed a computer inference of sequence function based on similarity to a consensus sequence.; binding of purified proteins; gene expression analysis; chip-seq evidence used in manual assertion). PMID 9582281, 21097887
    repressor, site tacattgatgTACTGCATGTATGCAaaggacgtca at 31.0 from the transcription start; confirmed evidence (a person inferred or reviewed a computer inference of sequence function based on similarity to a consensus sequence.; binding of purified proteins; gene expression analysis; chip-seq evidence used in manual assertion). PMID 9582281, 21097887
- tyrTV-tpr (promoter tyrTp, sigma70): tyrT, tRNA-Tyr(GUA); tyrV, tRNA-Tyr(GUA); tpr, protamine-like protein
    activator, site gtttacggtaATCGAACGATTATTCtttaatcgcc at -129.0 from the transcription start; confirmed evidence (automated inference based on similarity to consensus sequences; binding of purified proteins; gene expression analysis; chip-seq evidence used in manual assertion). PMID 11278071, 12888342, 7685276, 9300053, 21097887, 12054813, 7537215, 9218806
    activator, site cgccagcaaaAATAACTGGTTACCTttaatccgtt at -98.0 from the transcription start; confirmed evidence (automated inference based on similarity to consensus sequences; binding of purified proteins; gene expression analysis; chip-seq evidence used in manual assertion). PMID 11278071, 12888342, 7685276, 9300053, 21097887, 12054813, 7537215, 9218806
    activator, site tacctttaatCCGTTACGGATGAAAattacgcaac at -78.0 from the transcription start; confirmed evidence (automated inference based on similarity to consensus sequences; binding of purified proteins; binding of cellular extracts; gene expression analysis; chip-seq evidence used in manual assertion). PMID 11278071, 12888342, 7685276, 9300053, 21097887, 12054813, 7537215, 9218806
- thrU-tyrU-glyT-thrT-tufB (promoter thrUp, sigma70): thrU, tRNA-Thr(UGU); tyrU, tRNA-Tyr(GUA); glyT, tRNA-Gly(UCC); thrT, tRNA-Thr(GGU); tufB, translation elongation factor Tu 2
    activator, site gcacaatgatGTTGAAAAAGTGTGCtaatctgccc at -123.0 from the transcription start; confirmed evidence (binding of purified proteins; a person inferred or reviewed a computer inference of sequence function based on similarity to a consensus sequence.; gene expression analysis; chip-seq evidence used in manual assertion). PMID 1690124, 2207159, 3317280, 21097887, 9396807
    activator, site ccctccgttcGGCTGTTTCTTCATCgtgtcgcata at -91.0 from the transcription start; confirmed evidence (binding of purified proteins; a person inferred or reviewed a computer inference of sequence function based on similarity to a consensus sequence.; gene expression analysis; chip-seq evidence used in manual assertion; high-throughput dna affinity purification (dap) sequencing). PMID 1690124, 2207159, 21097887, 34824476, 3317280, 9396807
    activator, site tcatcgtgtcGCATAAAATGTGACCaataaaacaa at -71.0 from the transcription start; confirmed evidence (binding of purified proteins; inferred by a human based on computational evidence; a person inferred or reviewed a computer inference of sequence function based on similarity to a consensus sequence.; gene expression analysis; chip-seq evidence used in manual assertion; high-throughput dna affinity purification (dap) sequencing). PMID 1690124, 2145039, 2207159, 3317280, 21097887, 34824476, 9396807
- leuX (promoter leuXp, sigma70): leuX, tRNA-Leu(CAA)
    activator, site ctgtatgcaaTGCTGAAAATTTCAGcacttagcga at -75.0 from the transcription start; weak evidence (binding of cellular extracts; chip-seq evidence used in manual assertion). PMID 21097887
- proK (promoter proKp, sigma70): proK, tRNA-Pro(CGG)
    activator, site ctaagcggccTGCTGACTTTCTCGCcgatcaaaag at -76.0 from the transcription start; weak evidence (binding of cellular extracts; chip-seq evidence used in manual assertion). PMID 21097887
- crp (promoter crpp2): crp, DNA-binding transcriptional dual regulator CRP
    repressor, site tcctgacagaGTACGCGTACTAACCaaatcgcgca at -170.0 from the transcription start; confirmed evidence (a person inferred or reviewed a computer inference of sequence function based on similarity to a consensus sequence.; binding of purified proteins; gene expression analysis; chip-seq evidence used in manual assertion). PMID 9582281, 21097887
    repressor, site atacattgatGTACTGCATGTATGCaaaggacgtc at -49.0 from the transcription start; confirmed evidence (a person inferred or reviewed a computer inference of sequence function based on similarity to a consensus sequence.; binding of purified proteins; gene expression analysis; chip-seq evidence used in manual assertion). PMID 9582281, 21097887
    repressor, site tgtatgcaaaGGACGTCACATTACCgtgcagtaca at -31.0 from the transcription start; confirmed evidence (a person inferred or reviewed a computer inference of sequence function based on similarity to a consensus sequence.; binding of purified proteins; gene expression analysis; chip-seq evidence used in manual assertion). PMID 9582281, 21097887
    repressor, site ttaccgtgcaGTACAGTTGATAGCCccttcccagg at -11.0 from the transcription start; confirmed evidence (a person inferred or reviewed a computer inference of sequence function based on similarity to a consensus sequence.; binding of purified proteins; gene expression analysis; chip-seq evidence used in manual assertion). PMID 9582281, 21097887
- crp (promoter crpp3): crp, DNA-binding transcriptional dual regulator CRP
    repressor, site tcctgacagaGTACGCGTACTAACCaaatcgcgca at -164.0 from the transcription start; confirmed evidence (a person inferred or reviewed a computer inference of sequence function based on similarity to a consensus sequence.; binding of purified proteins; gene expression analysis; chip-seq evidence used in manual assertion). PMID 9582281, 21097887
    repressor, site atacattgatGTACTGCATGTATGCaaaggacgtc at -43.0 from the transcription start; confirmed evidence (a person inferred or reviewed a computer inference of sequence function based on similarity to a consensus sequence.; binding of purified proteins; gene expression analysis; chip-seq evidence used in manual assertion). PMID 9582281, 21097887
    repressor, site tgtatgcaaaGGACGTCACATTACCgtgcagtaca at -25.0 from the transcription start; confirmed evidence (a person inferred or reviewed a computer inference of sequence function based on similarity to a consensus sequence.; binding of purified proteins; gene expression analysis; chip-seq evidence used in manual assertion). PMID 9582281, 21097887
    repressor, site ttaccgtgcaGTACAGTTGATAGCCccttcccagg at -5.0 from the transcription start; confirmed evidence (a person inferred or reviewed a computer inference of sequence function based on similarity to a consensus sequence.; binding of purified proteins; gene expression analysis; chip-seq evidence used in manual assertion). PMID 9582281, 21097887
- hns (promoter hnsp, sigma70): hns, DNA-binding transcriptional dual regulator H-NS
    activator, site ttattggcggCACAAAATAAAGAACaattttgaat at -71.0 from the transcription start; strong evidence (binding of purified proteins). PMID 8830277, 11278076
    activator, site atgtgacatgAATCAGGAAGTTTTAacctcacgtg at -174.0 from the transcription start; strong evidence (binding of purified proteins). PMID 8830277, 11278076
    activator, site ttattgcgacTGTTCTACTTTTCATcattcgctta at -282.0 from the transcription start; strong evidence (binding of purified proteins; chip-seq evidence used in manual assertion). PMID 8830277, 21097887, 11278076
    activator, site ggaattctcgTAAACACAACTAATAcagaagactg at -243.0 from the transcription start; strong evidence (binding of purified proteins). PMID 8830277, 11278076
    activator, site tagggctataTGCCGCGTCTTTTCTggctaatttt at -118.0 from the transcription start; strong evidence (binding of purified proteins). PMID 8830277, 11278076
    activator, site ctgaatttaaGGCTCTATTATTACCtcaacaaacc at -10.0 from the transcription start; strong evidence (binding of purified proteins). PMID 8830277, 11278076
    activator, site caccccaataTAAGTTTGAGATTACtacaatgagc at 25.0 from the transcription start; strong evidence (binding of purified proteins). PMID 8830277, 11278076
- gyrA (promoter gyrAp, sigma70): gyrA, DNA gyrase subunit A
    repressor, site gatgtgaataAAGCGTATAGGTTTAcctcaaactg at -42.5 from the transcription start; strong evidence (a person inferred or reviewed a computer inference of sequence function based on similarity to a consensus sequence.; binding of purified proteins; gene expression analysis). PMID 21276095, 10594821
- mtlADR (promoter mtlAp, sigma70): mtlA, mannitol-specific PTS enzyme IICBA component; mtlD, mannitol-1-phosphate 5-dehydrogenase; mtlR, transcriptional repressor MtlR
    repressor, site gcaaagctttGGTCGTTTCCTCAGCaacatggtga at 137.0 from the transcription start; strong evidence (automated inference based on similarity to consensus sequences; gene expression analysis; chip-seq evidence used in manual assertion). PMID 8899705, 21097887
- ndh (promoter ndhp, sigma70): ndh, NADH:quinone oxidoreductase II
    activator, site ggtaaagtcgCCTATCTTTTCAGCAacaaaacttg at -72.0 from the transcription start; confirmed evidence (site mutation; a person inferred or reviewed a computer inference of sequence function based on similarity to a consensus sequence.; binding of purified proteins; chip-seq evidence used in manual assertion). PMID 14766919, 8809757, 21097887
    activator, site cacaaattcgCTCAAATAATAAACAataaactctg at -123.0 from the transcription start; confirmed evidence (site mutation; a person inferred or reviewed a computer inference of sequence function based on similarity to a consensus sequence.; binding of purified proteins; chip-seq evidence used in manual assertion; high-throughput dna affinity purification (dap) sequencing). PMID 14766919, 8809757, 21097887, 34824476
    repressor, site ttaagagctaTGTTAATAACCATTAattaacaatt at 51.0 from the transcription start; confirmed evidence (site mutation; a person inferred or reviewed a computer inference of sequence function based on similarity to a consensus sequence.; binding of purified proteins). PMID 14766919, 8809757
- fumB (promoter fumBp, sigma70): fumB, fumarase B
    repressor; weak evidence (gene expression analysis). PMID 9418241
- argW (promoter argWp, sigma70): argW, tRNA-Arg(CCU)
    activator, site ataaaaacccGGCATAAATGGCGAGggtttaagca at -74.0 from the transcription start; weak evidence (binding of cellular extracts; chip-seq evidence used in manual assertion). PMID 21097887
- pheV (promoter pheVp, sigma70): pheV, tRNA-Phe(GAA)
    activator, site tatcggcaaaGTGATGATAGATTGTgcagtctgca at -75.0 from the transcription start; weak evidence (binding of cellular extracts; chip-seq evidence used in manual assertion). PMID 21097887
- lysT-valT-lysW (promoter lysTp, sigma70): lysT, tRNA-Lys(UUU); valT, tRNA-Val(UAC); lysW, tRNA-Lys(UUU)
    activator, site tggtcgtgtcGTGCGAATCATAAGCagttgagtga at -74.0 from the transcription start; weak evidence (inferred by a human based on computational evidence). PMID 2207159
- proL (promoter proLp, sigma70): proL, tRNA-Pro(GGG)
    activator, site tatcgctaacTGATTAATTATAAATcagttagcga at -66.0 from the transcription start; weak evidence (binding of cellular extracts; chip-seq evidence used in manual assertion). PMID 21097887
- mglAC (promoter mglAp, sigma70): mglA, D-galactose/methyl-galactoside ABC transporter ATP binding subunit; mglC, D-galactose/methyl-galactoside ABC transporter membrane subunit
    repressor; weak evidence (gene expression analysis). PMID 7860604
- aldB (promoter aldBp, sigma38): aldB, aldehyde dehydrogenase B
    repressor, site gttaccgactGGCGAAGATTTCGCCagtcacgtct at -29.0 from the transcription start; confirmed evidence (binding of purified proteins; automated inference based on similarity to consensus sequences; gene expression analysis; chip-seq evidence used in manual assertion). PMID 7768815, 7860604, 21097887, 9396807
    repressor, site tgatagctgtCGTAAAGCTGTTACCgactggcgaa at -48.0 from the transcription start; confirmed evidence (automated inference based on similarity to consensus sequences; binding of purified proteins; gene expression analysis; chip-seq evidence used in manual assertion). PMID 7768815, 7860604, 21097887
    repressor, site cacaacggctGGCAAATTGTTAGCCgctttttcaa at -113.0 from the transcription start; confirmed evidence (binding of purified proteins; automated inference based on similarity to consensus sequences; gene expression analysis; chip-seq evidence used in manual assertion). PMID 7768815, 7860604, 21097887, 9396807
    repressor, site gcagcgatgtAATCATCATTTCCACaacggctggc at -135.0 from the transcription start; confirmed evidence (binding of purified proteins; a person inferred or reviewed a computer inference of sequence function based on similarity to a consensus sequence.; gene expression analysis; chip-seq evidence used in manual assertion). PMID 7768815, 7860604, 21097887, 9396807
    repressor, site aagaaattgtGGCGATTTATCGCGCagcgatgtaa at -158.0 from the transcription start; confirmed evidence (binding of purified proteins; a person inferred or reviewed a computer inference of sequence function based on similarity to a consensus sequence.; gene expression analysis; chip-seq evidence used in manual assertion). PMID 7768815, 7860604, 21097887, 9396807
- lpdA (promoter lpdAp, sigma70): lpd, lipoamide dehydrogenase
    activator, site gccgtttgttGTTTAAAAATTGTTAacaattttgt at -29.0 from the transcription start; strong evidence (binding of purified proteins; binding of cellular extracts). PMID 9868788, 9720032
- marRAB (promoter marRp, sigma70): marR, DNA-binding transcriptional repressor MarR; marA, DNA-binding transcriptional dual regulator MarA; marB, multiple antibiotic resistance protein MarB
    activator, site gcatcgcattGAACAAAACTTGAACcgatttagca at -81.0 from the transcription start; confirmed evidence (binding of purified proteins; site mutation; gene expression analysis; chip-seq evidence used in manual assertion). PMID 9393706, 21097887
- glnAZ (promoter glnAp2, sigma54): glnA, glutamine synthetase; glnZ, small regulatory RNA GlnZ
    activator, site gcacgatggtGCGCATGATAACGCCttttaggggc at -55.0 from the transcription start; confirmed evidence (automated inference based on similarity to consensus sequences; binding of purified proteins; gene expression analysis; chip-seq evidence used in manual assertion). PMID 16553838, 21097887
- nrfABCDEFG (promoter nrfAp, sigma70): nrfA, cytochrome c552 nitrite reductase; nrfB, periplasmic nitrite reductase penta-heme c-type cytochrome; nrfC, putative menaquinol-cytochrome c reductase 4Fe-4S subunit; nrfD, putative menaquinol-cytochrome c reductase subunit NrfD; nrfE, putative cytochrome c-type biogenesis protein NrfE; nrfF, putative formate-dependent nitrite reductase complex subunit NrfF; nrfG, putative formate-dependent nitrite reductase complex subunit NrfG
    repressor, site ttcacagtgtGGTTATTTGTTACACataggggcga at -15.0 from the transcription start; strong evidence (binding of purified proteins; gene expression analysis; chip-seq evidence used in manual assertion). PMID 11929525, 14651625, 15978080, 21097887
- queA (promoter queAp): queA, tRNA preQ134 S-adenosylmethionine ribosyltransferase-isomerase
    activator, site aaaattcatcGATTATATTCTATCCaaaagggggt at -58.0 from the transcription start; strong evidence (binding of purified proteins; gene expression analysis; chip-seq evidence used in manual assertion). PMID 1508713, 21097887
- glnQ (promoter glnQp, sigma70): glnQ, L-glutamine ABC transporter ATP binding subunit
    repressor; weak evidence (gene expression analysis). PMID 7860604
- pdxA-rsmA-apaGH (promoter pdxAp): pdxA, 4-hydroxythreonine-4-phosphate dehydrogenase; rsmA, 16S rRNA (A1518/A1519-N6-dimethyltransferase; apaG, DUF525 domain-containing protein ApaG; apaH, diadenosine tetraphosphatase
    activator; weak evidence (gene expression analysis). PMID 11844765
- bglG (promoter bglGp1): bglG, transcriptional antiterminator BglG
    repressor, site tgcgagcatgGTCATATTTTTATCAatagcgcatt at -52.0 from the transcription start; strong evidence (binding of purified proteins; gene expression analysis). PMID 10760165, 36142257
    repressor, site atagcgcattGCTATTTTCTCTGCAcgcaattaaa at -27.0 from the transcription start; strong evidence (binding of purified proteins; gene expression analysis). PMID 10760165, 36142257
- acs-yjcHG (promoter acsp1, sigma70): acs, acetyl-CoA synthetase (AMP-forming); yjcH, DUF485 domain-containing inner membrane protein YjcH; actP, acetate/glycolate:cation symporter
    repressor, site tcgcccctatGTGTAACAAATAACCacactgtgaa at -61.0 from the transcription start; strong evidence (binding of purified proteins; gene expression analysis; chip-seq evidence used in manual assertion). PMID 11929525, 14651625, 21097887

Regulon: Fis regulon
Fis, "factor for inversion stimulation", is a small DNA-binding and bending protein whose main role appears to be the organization and maintenance of nucleoid structure through direct DNA binding and by modulating gyrase [] and topoisomerase I production , as well as regulation of other proteins that modulate the nucleoid structure, such as CRP, HNS, and HU. Fis directly modulates several cellular processes, such as transcription, chromosomal replication, DNA inversion, phage integration/excision, and DNA transposition . Fis is able to form topological barriers blocking supercoiling diffusion around some promoters []. As a transcriptional regulator, Fis regulates the expression of many genes involved in translation (rRNA and tRNA genes), virulence, biofilm formation, energy metabolism, stress response, central intermediary metabolism, amino acid biosynthesis, transport, cell structure, carbon compound metabolism, amino acid metabolism, nucleotide metabolism, motility, and chemotaxis .
Encoded by: fis
Also called: Nbp; site-specific DNA inversion stimulation factor; Fis
Active forms: DNA-binding transcriptional dual regulator Fis
